Wee1 (MGI:MGI:103075)
GO-CAM causal activity model. Organism: Mus musculus.

Annotated activities:
- Wee1 acts causally upstream of or within protein phosphorylation [direct assay: PMID 7551544]
- Wee1 acts causally upstream of or within neuron projection morphogenesis (occurs in CNS neuron (sensu Vertebrata); occurs in hippocampus) [mutant phenotype: PMID 20026642]
- Wee1 acts causally upstream of or within neuron projection morphogenesis (occurs in neuron; occurs in hippocampus) [genetic interaction: PMID 20026642]
- Wee1 acts causally upstream of or within microtubule cytoskeleton organization (occurs in CNS neuron (sensu Vertebrata); occurs in hippocampus) [mutant phenotype: PMID 20026642]
- Wee1 acts causally upstream of or within peptidyl-tyrosine phosphorylation (input Cdk1) [direct assay: PMID 15459478]
- Wee1 acts causally upstream of or within establishment of cell polarity (occurs in hippocampus; occurs in CNS neuron (sensu Vertebrata)) [mutant phenotype: PMID 20026642]
- Wee1 has protein binding; input Brsk2 [physical interaction: PMID 20026642]
- Wee1 has protein binding; input Brsk1 [physical interaction: PMID 20026642]
- Wee1 has protein kinase activity [direct assay: PMID 7551544]
Other statements:
- Wee1 (located in cytoplasm (part of oocyte; part of ovary)) [direct assay: PMID 15459478]
- neuron projection morphogenesis (occurs in hippocampus) [genetic interaction: PMID 20026642]